MNXR165044: reaction in the MetaNetX namespace

Reaction: FADH2 (MNXM1105762) + H(+) (MNXM1) + 2,6-dichlorohydroquinone (MNXM2466) + O2 (MNXM735438) = FAD (MNXM1364149) + chloride (MNXM735978) + 2-chloro-6-hydroxy-1,4-benzoquinone (MNXM819484) + H2O (WATER)
Mass and charge balanced.
Compounds:
- FADH2 (MNXM1105762; chebi:58307), C27H33N9O15P2, charge -2, SMILES CC1=CC2=C(C=C1C)N(C[C@H](O)[C@H](O)[C@H](O)COP(=O)([O-])OP(=O)([O-])OC[C@H]1O[C@@H](N3C=NC4=C3N=CN=C4N)[C@H](O)[C@@H]1O)C1=C(N2)C(=O)NC(=O)N1
- H(+) (MNXM1; mnx:PROTON), H, charge 1, SMILES [H+]
- 2,6-dichlorohydroquinone (MNXM2466; chebi:141024), C6H3Cl2O2, charge -1, SMILES [O-]C1=C(Cl)C=C(O)C=C1Cl
- O2 (MNXM735438; chebi:15379), O2, charge 0, SMILES O=O
- FAD (MNXM1364149; chebi:57692), C27H33N9O15P2, charge 0, SMILES CC1=CC2=C(C=C1C)N(C[C@H](O)[C@H](O)[C@H](O)COP(=O)(O)OP(=O)(O)OC[C@H]1O[C@@H](N3C=NC4=C3N=CN=C4N)[C@H](O)[C@@H]1O)C1=NC(=O)NC(=O)C1=N2
- chloride (MNXM735978; chebi:17996), Cl, charge -1, SMILES [Cl-]
- 2-chloro-6-hydroxy-1,4-benzoquinone (MNXM819484; chebi:147300), C6H2ClO3, charge -1, SMILES O=C1C=C([O-])C(=O)C(Cl)=C1
- H2O (WATER; mnx:WATER), H2O, charge 0, SMILES [H]O[H]

The same reaction in each source database:
- Rhea 63416: 2,6-dichlorohydroquinone + FADH2 + O2 = 2-chloro-6-hydroxy-1,4-benzoquinone + FAD + chloride + H2O + 2 H(+)
